Mrpl41 (MGI:MGI:1333816)
Organism: Mus musculus
Type: Gene Ontology causal activity model

Other statements:
- Mrpl41 (located in mitochondrion) [high throughput direct assay: PMID 18614015]